EC 3.1.1.112: isoamyl acetate esterase

Reaction catalysed:
- 3-methylbutyl acetate + H2O = 3-methylbutan-1-ol + acetate + H(+)
Comments:
- The enzyme, characterized from the yeast Saccharomyces cerevisiae, hydrolyzes acetate esters.
- It acts preferentially on 3-methylbutyl acetate, a major determinant of sake flavor.
Class: Hydrolases (EC 3.-.-.-) > Acting on ester bonds (EC 3.1.-.-) > Carboxylic ester hydrolases (EC 3.1.1.-)
Rhea reactions: 3-methylbutyl acetate + H2O = 3-methylbutan-1-ol + acetate + H(+) (RHEA:60436)

Swiss-Prot proteins (2 in 2 organisms):
- Saccharomyces cerevisiae (strain ATCC 204508 / S288c) (Baker's yeast): IAH1 (P41734)
- Schizosaccharomyces pombe (strain 972 / ATCC 24843) (Fission yeast): iah1 (O74648)
